Organism: Pseudomonas aeruginosa PAO1
Location: Cytoplasmic
General function: metabolic process
Specific function: oxidoreductase activity, acting on the aldehyde or oxo group of donors, disulfide as acceptor

## Reactions
glycine + a tetrahydrofolate + NAD+ => a 5,10-methylene-tetrahydrofolate + ammonium + CO2  + NADH
pyruvate + coenzyme A + NAD+ => acetyl-CoA + CO2  + NADH
pyruvate + lipoamide => S -acetyldihydrolipoamide + CO2
acetyl-CoA + dihydrolipoamide <= S -acetyldihydrolipoamide + coenzyme A
2-oxoglutarate + coenzyme A + NAD+ => succinyl-CoA + CO2  + NADH
a [glycine-cleavage complex H protein] N6 -aminomethyldihydrolipoyl-L-lysine + a tetrahydrofolate <=> a [glycine-cleavage complex H protein] N6 -dihydrolipoyl-L-lysine + a 5,10-methylene-tetrahydrofolate + ammonium
glycine + a [glycine-cleavage complex H protein] N6 -lipoyl-L-lysine + H+ <=> a [glycine-cleavage complex H protein] N6 -aminomethyldihydrolipoyl-L-lysine + CO2
succinyl-lipoate + coenzyme A => succinyl-CoA + DIHYDROLIPOYL-OXO-GLUT-E2
2-oxoglutarate + a [2-oxoglutarate dehydrogenase E2 protein] N6 -lipoyl-L-lysine + H+ => a [2-oxoglutarate dehydrogenase E2 protein] N6 -S -succinyldihydrolipoyl-L-lysine + CO2
pyruvate + Water + Ubiquinones => Carbon dioxide + Ubiquinols + acetate
glycine + a tetrahydrofolate + NAD+ => a 5,10-methylene-tetrahydrofolate + ammonium + CO2 + NADH
pyruvate + coenzyme A + NAD+ => acetyl-CoA + CO2 + NADH
pyruvate + lipoamide => S-acetyldihydrolipoamide + CO2
acetyl-CoA + dihydrolipoamide <= S-acetyldihydrolipoamide + coenzyme A
2-oxoglutarate + coenzyme A + NAD+ => succinyl-CoA + CO2 + NADH
a [glycine-cleavage complex H protein] N6-aminomethyldihydrolipoyl-L-lysine + a tetrahydrofolate <=> a [glycine-cleavage complex H protein] N6-dihydrolipoyl-L-lysine + a 5,10-methylene-tetrahydrofolate + ammonium
glycine + a [glycine-cleavage complex H protein] N6-lipoyl-L-lysine + H+ <=> a [glycine-cleavage complex H protein] N6-aminomethyldihydrolipoyl-L-lysine + CO2
2-oxoglutarate + a [2-oxoglutarate dehydrogenase E2 protein] N6-lipoyl-L-lysine + H+ => a [2-oxoglutarate dehydrogenase E2 protein] N6-S-succinyldihydrolipoyl-L-lysine + CO2
glycine + a tetrahydrofolate + NAD + => a 5,10-methylene-tetrahydrofolate + ammonium + CO 2 + NADH
pyruvate + coenzyme A + NAD + => acetyl-CoA + CO 2 + NADH
pyruvate + lipoamide => S-acetyldihydrolipoamide + CO 2
2-oxoglutarate + coenzyme A + NAD + => succinyl-CoA + CO 2 + NADH
glycine + a [glycine-cleavage complex H protein] N6-lipoyl-L-lysine + H + <=> a [glycine-cleavage complex H protein] N6-aminomethyldihydrolipoyl-L-lysine + CO 2
2-oxoglutarate + a [2-oxoglutarate dehydrogenase E2 protein] N6-lipoyl-L-lysine + H + => a [2-oxoglutarate dehydrogenase E2 protein] N6- S-succinyldihydrolipoyl-L-lysine + CO 2

## Gene Ontology
Function: oxidoreductase activity, acting on the aldehyde or oxo group of donors, disulfide as acceptor
Process: metabolic process

Protein: probable pyruvate dehydrogenase E1 component, alpha subunit (PA3417)